Fasn: innate immunity interactions
Curated in InnateDB. Organism: Mus musculus.

Eed interacts with Fasn (physical association). coimmunoprecipitation, stem cell, embryo, PMID 24457600; affinity chromatography technology, PMID 24457600